Curated chemical-gene interactions, Comparative Toxicogenomics Database
Organism: Pagrus major

Interactions in context:
- GSTA1 protein affects the metabolism of the compound (PMID 15946636)
- GSTA2 protein affects the metabolism of the compound (PMID 15946636)

Compound: cumene hydroperoxide (MeSH C007164)
